Transport systems of one family in the Transporter Classification Database (Pore-Forming Toxins (Proteins and Peptides)).

Substrates: ion
Protein: 8PWT_A

Name of this entry: Family 1.C.142 (TC 1.C.142).